2-phenylphenol
Rattus norvegicus, Comparative Toxicogenomics Database, MeSH C004369

Interactions in context:
- zinc chloride inhibits the reaction [2-phenylphenol results in increased secretion of HEXB protein] (PMID 15272608)
- UGT2B15 protein results in increased metabolism of 2-phenylphenol (PMID 7574722)
